Organism: Homo sapiens
Source: iPTMnet

Substrates (phosphorylation sites) (2):
- NPHP1 (nephrocystin 1): Y349 (UniProt); Y46 (UniProt); PMID 21357692
- TGFB1I1 (transforming growth factor beta 1 induced transcript 1): Y60 (UniProt); PMID 10838081

Enzyme: FAK2 (protein tyrosine kinase 2 beta)
